GAL3ST1, galactose-3-O-sulfotransferase 1 (Macaca mulatta)
==========================================================

Lipid-related gene in the LIPID MAPS Proteome Database (LMP014126). Gene ID 715998. UniProt F7HQ15.

Alternate names: galactosylceramide sulfotransferase;
Map Location: chromosome:10
KEGG pathways: Cerebroside and sulfatide biosynthesis; Metabolic pathways; Sphingolipid metabolism
GO function: galactosylceramide sulfotransferase activity (IEA)
GO process: galactosylceramide biosynthetic process (IEA); myelination (IEA); spermatogenesis (IEA)
GO component: Golgi apparatus (IEA); integral component of membrane (IEA)
Domains: Galactose-3-O-sulfotransferase; P-loop containing nucleoside triphosphate hydrolase